Heitzler2012 - GPCR signalling (BioModels BIOMD0000000842)

Organism: Homo sapiens
Publication: PMID 22735336
Annotated as: GO:0007178, GO:0038166

This model is from the article:
Competing G protein-coupled receptor kinases balance G protein and β-arrestin signaling
Heitzler D, Durand G, Gallay N, Rizk A, Ahn S, Kim J, Violin JD, Dupuy L, Gauthier C, Piketty V, Crépieux P, Poupon A, Clément F, Fages F, Lefkowitz RJ, Reiter E. Mol Syst Biol. 2012; 8: 590. 22735336 ,
Abstract:
Seven-transmembrane receptors (7TMRs) are involved in nearly all aspects of chemical communications and represent major drug targets. 7TMRs transmit their signals not only via heterotrimeric G proteins but also through β-arrestins, whose recruitment to the activated receptor is regulated by G protein-coupled receptor kinases (GRKs). In this paper, we combined experimental approaches with computational modeling to decipher the molecular mechanisms as well as the hidden dynamics governing extracellular signal-regulated kinase (ERK) activation by the angiotensin II type 1A receptor (AT(1A)R) in human embryonic kidney (HEK)293 cells. We built an abstracted ordinary differential equations (ODE)-based model that captured the available knowledge and experimental data. We inferred the unknown parameters by simultaneously fitting experimental data generated in both control and perturbed conditions. We demonstrate that, in addition to its well-established function in the desensitization of G-protein activation, GRK2 exerts a strong negative effect on β-arrestin-dependent signaling through its competition with GRK5 and 6 for receptor phosphorylation. Importantly, we experimentally confirmed the validity of this novel GRK2-dependent mechanism in both primary vascular smooth muscle cells naturally expressing the AT(1A)R, and HEK293 cells expressing other 7TMRs.

Compartments: Cell (size 1) BTO:0002733

Species
- HR: initial 0.08; UniProt P01019 AGT; UniProt P30556 AGTR1
- Gp: symbol G; initial 56.99; UniProt P63092 GNAS. G protein
- ERK: initial 4.243; UniProt P27361 MAPK3
- PIP2: initial 0.997; CHEBI:83417
- DAG: initial 0.009; CHEBI:17962
- PKC: initial 8.842; UniProt P17252 PRKCA
- PKC_a: initial 0.002; UniProt P17252 PRKCA
- Gp_pERK: symbol GpERK; initial 0.015; UniProt P27361 MAPK3. G protein activated ERK
- b_pERK: symbol bpERK; initial 0.015; UniProt P27361 MAPK3. beta arrestin activated ERK
- b-arrestin1: symbol barr1; initial 0.858; UniProt P49407 ARRB1
- b-arrestin2: symbol barr2; initial 0.483; UniProt P32121 ARRB2
- Gp_a: symbol G_a; initial 0; UniProt P63092 GNAS
- HR-P1: symbol HRP1; initial 0; UniProt P30556 AGTR1; UniProt P01019 AGT
- HR-P1-b-arrestin1: symbol Hbarr1RP1; initial 0; UniProt P30556 AGTR1; UniProt P49407 ARRB1; UniProt P01019 AGT
- HR-P1-b-arrestin2: symbol Hbarr2RP1; initial 0; UniProt P01019 AGT; UniProt P30556 AGTR1; UniProt P32121 ARRB2
- HR-P2: symbol HRP2; initial 0; UniProt P01019 AGT; UniProt P30556 AGTR1
- HR_b-arrestin2: symbol HRbarr2; initial 0; UniProt P01019 AGT; UniProt P30556 AGTR1; UniProt P32121 ARRB2
- HR-P2-b-arrestin2: symbol Hbarr2RP2; initial 0; UniProt P30556 AGTR1; UniProt P01019 AGT; UniProt P32121 ARRB2
- GRK2/3: symbol GRK2_3; initial 0.89944; UniProt P25098 GRK2; UniProt P35626 GRK3
- GRK5/6: symbol GRK5_6; initial 1.518; UniProt P34947 GRK5; UniProt P43250 GRK6
- pERK: initial 0.03; fixed; UniProt P27361 MAPK3

Reactions
1. Cons_Gp_activation: Gp => Gp_a
   modifier: Gp
   rate = compartmentOne * Function_for_R_1(G, compartmentOne, k0)
2. Gp activation HR-P1: Gp + HR-P1 => Gp_a + HR-P1
   modifiers: Gp, HR-P1
   rate = compartmentOne * Function_for_R_2(G, HRP1, compartmentOne, k1)
3. Gp activation HR: Gp + HR => Gp_a + HR
   modifiers: Gp, HR
   rate = compartmentOne * Function_for_R_3(G, HR, compartmentOne, k2)
4. DAG production: Gp_a + PIP2 => DAG + Gp_a
   modifiers: Gp_a, PIP2
   rate = compartmentOne * Function_for_R_4(G_a, PIP2, compartmentOne, k3)
5. PKC activation DAG: DAG + PKC => DAG + PKC_a
   modifiers: DAG, PKC
   rate = compartmentOne * Function_for_R_5(DAG, PKC, compartmentOne, k4)
6. ERk phosphorylation PKC: ERK + PKC_a => Gp_pERK + PKC_a
   modifiers: ERK, PKC_a
   rate = compartmentOne * Function_for_R_6(ERK, PKC_a, compartmentOne, k5)
7. Gp_a deactivation: Gp_a => Gp
   modifier: Gp_a
   rate = compartmentOne * Function_for_R_7(G_a, compartmentOne, k6)
   GO:0005085
8. DAG catalysis: DAG => PIP2
   modifier: DAG
   rate = compartmentOne * Function_for_R_8(DAG, compartmentOne, k7)
9. PKC_a deactivation: PKC_a => PKC
   modifier: PKC_a
   rate = compartmentOne * Function_for_R_9(PKC_a, compartmentOne, k8)
   GO:0042313
10. G_pERK_dephosphorylation: Gp_pERK => ERK
   modifier: Gp_pERK
   rate = compartmentOne * Function_for_R_10(GpERK, compartmentOne, k9)
11. HR phosphorylation GRK23: HR => HR-P1
   modifier: GRK2/3
   rate = compartmentOne * Function_for_R_11(GRK23, HR, compartmentOne, k10)
12. b-arrestin1 HR-P1 binding: b-arrestin1 + HR-P1 => HR-P1-b-arrestin1
   modifiers: b-arrestin1, HR-P1
   rate = compartmentOne * Function_for_R_12(HRP1, barr1, compartmentOne, k11)
   GO:0005515
13. HR-P1-b-arrestin1 dissociation: HR-P1-b-arrestin1 => b-arrestin1 + HR-P1
   modifier: HR-P1-b-arrestin1
   rate = compartmentOne * Function_for_R_13(Hbarr1RP1, compartmentOne, k13)
14. b-arrestin2 HR-P1 binding: b-arrestin2 + HR-P1 => HR-P1-b-arrestin2
   modifiers: b-arrestin2, HR-P1
   rate = compartmentOne * Function_for_R_14(HRP1, barr2, compartmentOne, k12)
   GO:0005515
15. HR-P1-b-arrestin2 dissociation: HR-P1-b-arrestin2 => b-arrestin2 + HR-P1
   modifier: HR-P1-b-arrestin2
   rate = compartmentOne * Function_for_R_15(Hbarr2RP1, compartmentOne, k14)
16. HR-P1-b-arrestin1 dissociation 2: HR-P1-b-arrestin1 => b-arrestin1 + HR
   modifier: HR-P1-b-arrestin1
   rate = compartmentOne * Function_for_R_16(Hbarr1RP1, compartmentOne, k15)
17. HR-P1-b-arrestin2 dissociation 2: HR-P1-b-arrestin2 => b-arrestin2 + HR
   modifier: HR-P1-b-arrestin2
   rate = compartmentOne * Function_for_R_17(Hbarr2RP1, compartmentOne, k16)
18. HR phosphorylation GRK56: HR => HR-P2
   modifier: GRK5/6
   rate = compartmentOne * Function_for_R_18(GRK56, HR, compartmentOne, k18)
19. HR-P2 dephosphorylation: HR-P2 => HR
   modifier: HR-P2
   rate = compartmentOne * Function_for_R_19(HRP2, compartmentOne, k17)
   GO:0016311
20. b-arrestin2 HR binding: b-arrestin2 + HR => HR_b-arrestin2
   modifiers: b-arrestin2, HR
   rate = compartmentOne * Function_for_R_20(HR, barr2, compartmentOne, k19)
   GO:0005515
21. HR_b-arrestin2 dissociation: HR_b-arrestin2 => b-arrestin2 + HR
   modifier: HR_b-arrestin2
   rate = compartmentOne * Function_for_R_21(HRbarr2, compartmentOne, k23)
22. b-arrestin2 HR-P2 binding: b-arrestin2 + HR-P2 => HR-P2-b-arrestin2
   modifiers: b-arrestin2, HR-P2
   rate = compartmentOne * Function_for_R_22(HRP2, barr2, compartmentOne, k20)
   GO:0005515
23. HR-P2-b-arrestin2 dissociation: HR-P2-b-arrestin2 => b-arrestin2 + HR-P2
   modifier: HR-P2-b-arrestin2
   rate = compartmentOne * Function_for_R_23(Hbarr2RP2, compartmentOne, k24)
24. ERK phosphorylation 1: ERK + HR_b-arrestin2 => b_pERK + HR_b-arrestin2
   modifiers: ERK, HR_b-arrestin2
   rate = compartmentOne * Function_for_R_24(ERK, HRbarr2, compartmentOne, k21)
25. ERK phosphorylation 2: ERK + HR-P2-b-arrestin2 => b_pERK + HR-P2-b-arrestin2
   modifiers: ERK, HR-P2-b-arrestin2
   rate = compartmentOne * Function_for_R_25(ERK, Hbarr2RP2, compartmentOne, k22)
26. b_pERK dephosphorylation: b_pERK => ERK
   modifier: b_pERK
   rate = compartmentOne * Function_for_R_26(bpERK, compartmentOne, k25)
   GO:0016311

Rules and equations
- pERK = GpERK + bpERK

Functions
- Function_for_R_16(Hbarr1RP1, compartmentOne, k15) = k15 * Hbarr1RP1 / compartmentOne
- Function_for_R_21(HRbarr2, compartmentOne, k23) = k23 * HRbarr2 / compartmentOne
- Function_for_R_18(GRK56, HR, compartmentOne, k18) = k18 * GRK56 * HR / compartmentOne
- Function_for_R_24(ERK, HRbarr2, compartmentOne, k21) = k21 * ERK * HRbarr2 / compartmentOne
- Function_for_R_22(HRP2, barr2, compartmentOne, k20) = k20 * barr2 * HRP2 / compartmentOne
- Function_for_R_19(HRP2, compartmentOne, k17) = k17 * HRP2 / compartmentOne
- Function_for_R_20(HR, barr2, compartmentOne, k19) = k19 * barr2 * HR / compartmentOne
- Function_for_R_23(Hbarr2RP2, compartmentOne, k24) = k24 * Hbarr2RP2 / compartmentOne
- Function_for_R_17(Hbarr2RP1, compartmentOne, k16) = k16 * Hbarr2RP1 / compartmentOne
- Function_for_R_26(bpERK, compartmentOne, k25) = k25 * bpERK / compartmentOne
- Function_for_R_25(ERK, Hbarr2RP2, compartmentOne, k22) = k22 * ERK * Hbarr2RP2 / compartmentOne
- Function_for_R_2(G, HRP1, compartmentOne, k1) = k1 * G * HRP1 / compartmentOne
- Function_for_R_5(DAG, PKC, compartmentOne, k4) = k4 * DAG * PKC / compartmentOne
- Function_for_R_1(G, compartmentOne, k0) = k0 * G / compartmentOne
- Function_for_R_4(G_a, PIP2, compartmentOne, k3) = k3 * G_a * PIP2 / compartmentOne
- Function_for_R_6(ERK, PKC_a, compartmentOne, k5) = k5 * ERK * PKC_a / compartmentOne
- Function_for_R_3(G, HR, compartmentOne, k2) = k2 * G * HR / compartmentOne
- Function_for_R_10(GpERK, compartmentOne, k9) = k9 * GpERK / compartmentOne
- Function_for_R_11(GRK23, HR, compartmentOne, k10) = k10 * GRK23 * HR / compartmentOne
- Function_for_R_12(HRP1, barr1, compartmentOne, k11) = k11 * barr1 * HRP1 / compartmentOne
- Function_for_R_13(Hbarr1RP1, compartmentOne, k13) = k13 * Hbarr1RP1 / compartmentOne
- Function_for_R_14(HRP1, barr2, compartmentOne, k12) = k12 * barr2 * HRP1 / compartmentOne
- Function_for_R_7(G_a, compartmentOne, k6) = k6 * G_a / compartmentOne
- Function_for_R_8(DAG, compartmentOne, k7) = k7 * DAG / compartmentOne
- Function_for_R_9(PKC_a, compartmentOne, k8) = k8 * PKC_a / compartmentOne
- Function_for_R_15(Hbarr2RP1, compartmentOne, k14) = k14 * Hbarr2RP1 / compartmentOne

Parameters
k0 = 0.000311; k1 = 0.0178; k2 = 7.6; k3 = 4.63; k4 = 0.0787; k5 = 2.65; k6 = 5.0985; k7 = 0.461; k8 = 1.77; k9 = 3.04; k10 = 2.27; k11 = 2.61
k12 = 2.59; k13 = 0.00619; k14 = 0.0311; k15 = 6.54e-05; k16 = 0.0723; k17 = 0.0665; k18 = 0.59; k19 = 0.205; k20 = 1.04; k21 = 0.00042; k22 = 14.44; k23 = 1.05
k24 = 0.347; k25 = 0.762; GRK23 = 0.899448; GRK56 = 1.51808; GRK23_si = 0.478865; GRK56_si = 0.00103512; P0_Ro = 0.00173557; P0_a_Ro = 2.09075e-05; barr2_0_si = 0.000112307; nDAG = 4.11974; nPKC = 7.20902